A biochemical reaction

## Equation
2 Dimethylallyl diphosphate + Aspulvinone E <=> 2 Diphosphate + Aspulvinone H

## Compounds
Diphosphate (C00013, H4P2O7)
Dimethylallyl diphosphate (C00235, C5H12O7P2)
Aspulvinone E (C02006, C17H12O5)
Aspulvinone H (C02008, C27H28O5)

## Substrate-product pairs
Aspulvinone E / Aspulvinone H (RC01001)

The reaction described above: dimethylallyl-diphosphate:aspulvinone-E dimethylallyltransferase
KEGG reaction R03799

## Enzymes
aspulvinone dimethylallyltransferase (EC 2.5.1.35)

## Comment
two-step reaction

## Cross-references
RHEA: 13812
